Target: IL17B
Organism: Homo sapiens
Identifier: Q9UHF5
Protein name: Interleukin-17B

Regulation collected from pathway and interaction resources:
1. hsa-let-7a targets the mRNA of IL17B [miR2Disease, miRecords; PMID 22018986]
2. Binding partners, no direction known: ENO2 [HPRD, InnateDB, SPIKE; PMID 16169070]

Intercellular roles and location: extracellular, ligand, secreted